# sialic acid synthase
KEGG ortholog K05304
Symbol: NANS, SAS
EC: 2.5.1.56, 2.5.1.57, 2.5.1.132

## Reactions catalysed
- N-Acetylneuraminate 9-phosphate + Orthophosphate <=> N-Acetyl-D-mannosamine 6-phosphate + Phosphoenolpyruvate + H2O (R04435)
- Phosphoenolpyruvate + D-Mannose 6-phosphate + H2O <=> 3-Deoxy-D-glycero-D-galacto-non-2-ulopyranosonate 9-phosphate + Orthophosphate (R11439)

## Pathways
- O-Antigen nucleotide sugar biosynthesis (map00541)
- Metabolic pathways (map01100)
- Biosynthesis of nucleotide sugars (map01250)

## Modules
- CMP-Neu5Ac/Neu5Gc biosynthesis, animals, UDP-GlcNAc => CMP-Neu5Ac => CMP-Neu5Gc (M00955)

## Diseases
- Spondyloepimetaphyseal dysplasia (H02187)

## Functional classification
- Enzymes > 2. Transferases > 2.5  Transferring alkyl or aryl groups, other than methyl groups > 2.5.1  Transferring alkyl or aryl groups, other than methyl groups (only sub-subclass identified to date) > 2.5.1.56  N-acetylneuraminate synthase
- Enzymes > 2. Transferases > 2.5  Transferring alkyl or aryl groups, other than methyl groups > 2.5.1  Transferring alkyl or aryl groups, other than methyl groups (only sub-subclass identified to date) > 2.5.1.57  N-acylneuraminate-9-phosphate synthase
- Enzymes > 2. Transferases > 2.5  Transferring alkyl or aryl groups, other than methyl groups > 2.5.1  Transferring alkyl or aryl groups, other than methyl groups (only sub-subclass identified to date) > 2.5.1.132  3-deoxy-D-glycero-D-galacto-nonulopyranosonate 9-phosphate synthase

## Genes in model organisms
- Homo sapiens (human): NANS
- Mus musculus (house mouse): Nans
- Drosophila melanogaster (fruit fly): NANS
- Rattus norvegicus (rat): Nans
- Danio rerio (zebrafish): nansa, nansb

## Cross-references
- GO: 0050462 0047444

## References
- Lawrence SM et al. Cloning and expression of the human N-acetylneuraminic acid phosphate synthase gene with 2-keto-3-deoxy-D-glycero- D-galacto-nononic acid biosynthetic ability. J Biol Chem 275:17869-77 (2000) doi:10.1074/jbc.M000217200
- Nakata D et al. Molecular cloning and expression of the mouse N-acetylneuraminic acid 9-phosphate synthase which does not have deaminoneuraminic acid (KDN) 9-phosphate synthase activity. Biochem Biophys Res Commun 273:642-8 (2000) doi:10.1006/bbrc.2000.2983
